CBX6 (chromobox homolog 6)
Signalling relations curated in SPIKE. Organism: Homo sapiens.

Member of: PRC1 (complex)
Upstream: MYC activates (+) CBX6 by transcription regulation. MYC putative target genes [Zeller 2006, PMID 17093053]